Type: protein
Organism: Homo sapiens

Curated causal relations that act on it:
- PRKCB (Protein kinase C beta type) down-regulates [this protein] by phosphorylation at Ser27 (GGSTTSGsRRSRRRS), Ser30 (TTSGSRRsRRRSGDG).
  Evidence (PMID 20534587; Homo sapiens): We propose that pkc suppresses soce and crac channel function by phosphorylation of [this protein] at n-terminal serine residues ser-27 and ser-30.

Regulated entity: ORAI1
Identifier: Q96D31
Protein name: Calcium release-activated calcium channel protein 1